Schematic representation of the pentosephosphate pathway
Glucose-6-Phosphate Dehydrogenase of Trypanosomatids: Characterization, Target Validation, and Drug Discovery. Shreedhara Gupta, et al. Mol Biol Int. 2011;2011:135701. PMC3196259, Figure 1
